# STK38L (serine/threonine kinase 38 like)

Organism: Homo sapiens
Source: PhosphoSitePlus regulatory sites

Modified sites with a known effect (3):
- T75 phosphorylation: SQHARKEtEFLRLKR | function: molecular association, regulation; enzymatic activity, induced | process: cell growth, altered | protein binding: S100B (induced) | PMID 15037617; 16488889
- S282 phosphorylation: NRRQLAYsTVGTPDY | domain Pkinase | function: molecular association, regulation; enzymatic activity, induced | process: cell growth, altered | protein binding: MST1 (induced); MOB1A (induced); CCND1 (induced) | PMID 15037617; 16314523; 16488889; 23897809
- T442 phosphorylation: DWVFLNYtYKRFEGL | domain Pkinase_C | function: molecular association, regulation; phosphorylation; enzymatic activity, induced | process: cell growth, altered | protein binding: MST1 (induced); MOB1A (induced); CCND1 (induced) | PMID 15037617; 16314523; 16488889; 23897809

Protein type: EC 2.7.11.1; KINASE; Kinase, protein; Protein kinase, AGC; Protein kinase, Ser/Thr (non-receptor)
UniProt: Q9Y2H1
